Pathway: oxidative phosphorylation
Organism: Corynebacterium efficiens (strain DSM 44549 / YS-314 / AJ 12310 / JCM 11189 / NBRC 100395)

Class: Energy metabolism

Member: Cytochrome c oxidase subunit 1, gene ctaD (CE2418), UniProt Q8FMT1, EC 7.1.1.9
  4 Fe(II)-[cytochrome c] + O2 + 8 H(+)(in) = 4 Fe(III)-[cytochrome c] + 2 H2O + 4 H(+)(out) [RHEA:11436]
  Cofactors: Cu(2+), heme
  Location: Cell membrane; Multi-pass membrane protein
  Function: Cytochrome c oxidase is the component of the respiratory chain that catalyzes the reduction of oxygen to water. Subunits 1-3 form the functional core of the enzyme complex. CO I is the catalytic subunit of the enzyme. Electrons originating in cytochrome c are transferred via the copper A center of subunit 2 and heme A of subunit 1 to the bimetallic center formed by heme A3 and copper B (By similarity).
